mirodenafil
Type: synthetic organic, approved drug

Targets:
1. phosphodiesterase 5A [PDE5A] (inhibitor, inhibition; pIC50 9.5; human)
2. phosphodiesterase 5A [PDE5A] (inhibitor, inhibition; pIC50 7.0; human)